Candidate Homo sapiens genes, from OCR of the figure and alias matching: IL25, TSLP, FOXP3

Caption: Activation of intestinal APCs by commensal microbes acquired by direct sampling of the luminal contents or via ingestion of transcytosed or invading microbes results in secretion of pro-inflammatory cytokines, such as IL-6, IL-23, and IL-27. Along with TGF-β, IL-6 induces differentiation of a population of Foxp3 and RORγt ‘double-positive precursor’ cells, which express low amounts of both transcription factors. Sustained or increased TGF-β stimulation coupled with reduced IL-6 signaling in the presence of retinoic acid (RA) skews this population towards increased, stable expression of Foxp3 and down-regulation of RORγt and the Th17 program. Conversely, lower amounts of TGF-β signaling in the continued presence of IL-6 favor down-regulation of Foxp3 and divergence towards RORγt-expressing Th17 cells. IL-27 can inhibit Th17 development while directly promoting STAT1-driven differentiation of Th1 effectors. IL-23 produced by TLR and/or NLR-activated APCs promotes late stages of pro-inflammatory Th17 effector functions. Intestinal Th1 cells might emerge from Th17 precursors, or develop independently of the Th17 pathway. Commensal antigen stimulation of IECs induces expression of TSLP and IL-25, which can inhibit Th17 maintenance by suppressing local expression of IL-23.
Paper: Intestinal Effector T Cells in Health and Disease. Craig L. Maynard, et al. Immunity. ;31(3):389-400. PMC3109492, F2
Pathway figure: Intestinal Effector T Cells in Health and Disease
